EC 7.6.2.2: ABC-type xenobiotic transporter (BRENDA) (part 5 of 19)

Substrates and products (continued):
- ATP + H2O + doxorubicin[side 1] -> ADP + phosphate + doxorubicin[side 2]; Enterococcus faecalis, Enterococcus faecalis 4205, Streptomyces peucetius, Homo sapiens, Streptococcus pneumoniae [Huerlimann 2016, Rahman 2018, Revalde 2015, Horsey 2016, Pan 2016, Orelle 2018]
- ATP + H2O + doxorubicin[side 1] -> ADP + phosphate + doxorubicin[side 2] (substrate for P-glycoprotein, BCRP, and MPR2); Homo sapiens [Chen 2016]
- ATP + H2O + doxorubicin[side 1] -> ADP + phosphate + doxorubicin[side 2] (substrate for P-glycoprotein, BCRP, and MRP1); Homo sapiens [Arana 2017]
- ATP + H2O + doxycycline[side 1] -> ADP + phosphate + doxycycline[side 2] (substrate for P-glycoprotein); Homo sapiens [Chen 2016]
- ATP + H2O + E217betaG/in -> ADP + phosphate + E217betaG/out (MRP3 preferentially transports E217betaG with a medium affinity and a very high capacity, while MRP1 transports E217betaG with a higher affinity but with much lower capacity); Homo sapiens [Bodo 2003]
- ATP + H2O + echonocandin B[side 1] -> ADP + phosphate + echonocandin B[side 2]; Aspergillus rugulosus [Bera 2018]
- ATP + H2O + endosulfan[side 1] -> ADP + phosphate + endosulfan[side 2] (substrate for P-glycoprotein); Homo sapiens [Chen 2016]
- ATP + H2O + epirubicin[side 1] -> ADP + phosphate + epirubicin[side 2] (substrate for P-glycoprotein, BCRP, and MPR2); Homo sapiens [Chen 2016]
- ATP + H2O + epothilone B/in -> ADP + phosphate + epothilone B/out; Homo sapiens [Hopper-Borge 2009]
- ATP + H2O + erythromycin[side 1] -> ADP + phosphate + erythromycin[side 2] (substrate for P-glycoprotein); Homo sapiens [Chen 2016, Arana 2017]
- ATP + H2O + estradiol 17-beta-D-glucuronide/in -> ADP + phosphate + estradiol 17-beta-D-glucuronide/out; Homo sapiens [Wittgen 2012]
- ATP + H2O + estradiol glucuronide/in -> ADP + phosphate + estradiol glucuronide/out; Homo sapiens [Ebert 2012]
- ATP + H2O + estradiol[side 1] -> ADP + phosphate + estradiol[side 2] (substrate for MRP1); Homo sapiens [Arana 2017]
- ATP + H2O + estrone-3-sulfate/in -> ADP + phosphate + estrone-3-sulfate/out; Homo sapiens, Macaca fascicularis [Yasunaga 2008, Conseil 2009]
- ATP + H2O + estrone-3-sulfate[side 1] -> ADP + phosphate + estrone-3-sulfate[side 2]; Homo sapiens [Jackson 2018, Taylor 2017]
- ATP + H2O + estrone-3-sulfate[side 1] -> ADP + phosphate + estrone-3-sulfate[side 2] (substrate for BCRP); Homo sapiens [Arana 2017]
- ATP + H2O + estrone[side 1] -> ADP + phosphate + estrone[side 2] (substrate for MRP1); Homo sapiens [Arana 2017]
- ATP + H2O + ethacrynic acid[side 1] -> ADP + phosphate + ethacrynic acid[side 2] (substrate for MRP1); Homo sapiens [Arana 2017]
- ATP + H2O + ethanol/in -> ADP + phosphate + ethanol/out; Saccharomyces cerevisiae, Saccharomyces cerevisiae BY4741 [Teixeira 2012]
- ATP + H2O + ethidium bromide/in -> ADP + phosphate + ethidium bromide/out; Bacillus subtilis, Streptococcus pneumoniae, Streptomyces peucetius [Steinfels 2004, Boncoeur 2012, Li 2014]
- ATP + H2O + ethidium bromide/in -> ADP + phosphate + ethidium bromide/out (YdaG/YdbA heterodimer); Lactococcus lactis [Lubelski 2004]
- ATP + H2O + ethidium bromide/in -> ADP + phosphate + ethidium bromide/out (recombinant LmrA, expressed in Escherichia coli WD2); Lactococcus lactis [Reuter 2003]
- ATP + H2O + ethidium bromide[side 1] -> ADP + phosphate + ethidium bromide[side 2]; Streptomyces peucetius, Homo sapiens [Rahman 2018, Enright 2018]
- ATP + H2O + ethidium[side 1] -> ADP + phosphate + ethidium[side 2]; Enterococcus faecalis [Huerlimann 2016]
- ATP + H2O + ethinylestradiol-3-O-glucuronide[side 1] -> ADP + phosphate + ethinylestradiol-3-O-glucuronide[side 2] (substrate for MPR2); Homo sapiens [Chen 2016]
- ATP + H2O + etoposide/in -> ADP + phosphate + etoposide/out; Homo sapiens [Kern 2004, Hopper-Borge 2009, Yang 2008]
- ATP + H2O + etoposide[side 1] -> ADP + phosphate + etoposide[side 2]; Homo sapiens [Revalde 2015, Pan 2016]
- ATP + H2O + etoposide[side 1] -> ADP + phosphate + etoposide[side 2] (substrate for MRP1); Homo sapiens [Arana 2017]
- ATP + H2O + etoposide[side 1] -> ADP + phosphate + etoposide[side 2] (substrate for P-glycoprotein, BCRP, and MPR2); Homo sapiens [Chen 2016]
- ATP + H2O + felodipine[side 1] -> ADP + phosphate + felodipine[side 2] (substrate for P-glycoprotein); Homo sapiens [Chen 2016]
- ATP + H2O + fenbuconazole/in -> ADP + phosphate + fenbuconazole/out; Candida albicans [BRENDA reference 733389]
- ATP + H2O + fentanyl[side 1] -> ADP + phosphate + fentanyl[side 2] (substrate for P-glycoprotein); Homo sapiens [Chen 2016]
- ATP + H2O + fexofenadine/in -> ADP + phosphate + fexofenadine/out; Homo sapiens [Tachibana 2009]
- ATP + H2O + fexofenadine[side 1] -> ADP + phosphate + fexofenadine[side 2] (substrate for P-glycoprotein); Homo sapiens [Chen 2016]
- ATP + H2O + FK-506[side 1] -> ADP + phosphate + FK-506[side 2] (substrate for P-glycoprotein); Homo sapiens [Arana 2017]
- ATP + H2O + FK506[side 1] -> ADP + phosphate + FK506[side 2] (substrate for P-glycoprotein); Homo sapiens [Chen 2016]
- ATP + H2O + fluconazole/in -> ADP + phosphate + fluconazole/out; Candida albicans, Candida albicans AK100 [Puri 2009, BRENDA reference 733389]
- ATP + H2O + fluconazole/in -> ADP + phosphate + fluconazole/out (recombinant Cdr1p); Candida albicans [Jha 2004]
- ATP + H2O + fluoroquinolone/in -> ADP + phosphate + fluoroquinolone/out; Streptococcus pneumoniae [Boncoeur 2012]
- ATP + H2O + fluoxetine/in -> ADP + phosphate + fluoxetine/out; Mus musculus, Homo sapiens [Feng 2008]
- ATP + H2O + fluvoxamine/in -> ADP + phosphate + fluvoxamine/out; Mus musculus, Homo sapiens [Feng 2008]
- ATP + H2O + folic acid/in -> ADP + phosphate + folic acid/out; Homo sapiens [Wittgen 2012]
- ATP + H2O + folic acid[side 1] -> ADP + phosphate + folic acid[side 2] (substrate for MRP1); Homo sapiens [Arana 2017]
- ATP + H2O + furosemide/in -> ADP + phosphate + furosemide/out (good substrate for MRP3, but not for MRP1); Homo sapiens [Bodo 2003]
- ATP + H2O + gefitinib[side 1] -> ADP + phosphate + gefitinib[side 2] (substrate for BCRP); Homo sapiens [Arana 2017]
- ATP + H2O + gefitinib[side 1] -> ADP + phosphate + gefitinib[side 2] (substrate for P-glycoprotein and BCRP); Homo sapiens [Chen 2016]
- ATP + H2O + gemcitabine/in -> ADP + phosphate + gemcitabine/out; Homo sapiens [Hopper-Borge 2009]
- ATP + H2O + genistein-7-glucoside[side 1] -> ADP + phosphate + genistein-7-glucoside[side 2] (substrate for MPR2); Homo sapiens [Chen 2016]
- ATP + H2O + genistein[side 1] -> ADP + phosphate + genistein[side 2] (substrate for BCRP); Homo sapiens [Arana 2017]
- ATP + H2O + genistein[side 1] -> ADP + phosphate + genistein[side 2] (substrate for P-glycoprotein); Homo sapiens [Arana 2017]
- ATP + H2O + gentamicin[side 1] -> ADP + phosphate + gentamicin[side 2]; Enterococcus faecalis [Huerlimann 2016]
- ATP + H2O + glaucine/in -> ADP + phosphate + glaucine/out; Homo sapiens [Meyer 2013]
- ATP + H2O + glutathione disulfide[side 1] -> ADP + phosphate + glutathione disulfide[side 2] (substrate for MRP1); Homo sapiens [Arana 2017]
- ATP + H2O + glutathione/in -> ADP + phosphate + glutathione/out; Homo sapiens [Conseil 2009]
- ATP + H2O + glycocholic acid[side 1] -> ADP + phosphate + glycocholic acid[side 2]; Clonorchis sinensis [Dai 2017a]
- ATP + H2O + gramicidin A[side 1] -> ADP + phosphate + gramicidin A[side 2] (substrate for P-glycoprotein); Homo sapiens [Chen 2016]
- ATP + H2O + gramicidin D[side 1] -> ADP + phosphate + gramicidin D[side 2] (substrate for P-glycoprotein); Homo sapiens [Chen 2016]
- ATP + H2O + grepafloxacin[side 1] -> ADP + phosphate + grepafloxacin[side 2] (substrate for P-glycoprotein); Homo sapiens [Chen 2016]
- ATP + H2O + grepafloxacine[side 1] -> ADP + phosphate + grepafloxacine[side 2] (substrate for MPR2); Homo sapiens [Chen 2016]
- ATP + H2O + GSSG/in -> ADP + phosphate + GSSG/out; Rattus norvegicus [Keppler 1997]
- ATP + H2O + H33342/in -> ADP + phosphate + H33342/out; Cricetulus griseus [Eckford 2008]
- ATP + H2O + hematoporphyrin[side 1] -> ADP + phosphate + hematoporphyrin[side 2] (substrate for BCRP); Homo sapiens [Arana 2017]
- ATP + H2O + Hoechst 33342/in -> ADP + phosphate + Hoechst 33342/out; Mus musculus, Homo sapiens, Streptococcus pneumoniae, Streptomyces peucetius [Arnaud 2010, Boncoeur 2012, Li 2014]
- ATP + H2O + Hoechst 33342[side 1] -> ADP + phosphate + Hoechst 33342[side 2]; Enterococcus faecalis, Homo sapiens [Huerlimann 2016, Horsey 2016]
- ATP + H2O + Hoechst 33342[side 1] -> ADP + phosphate + Hoechst 33342[side 2] (substrate for P-glycoprotein); Homo sapiens [Chen 2016]
- ATP + H2O + Hoechst33342[side 1] -> ADP + phosphate + Hoechst33342[side 2]; Streptomyces peucetius, Homo sapiens, Streptococcus pneumoniae [Rahman 2018, Pan 2016, Guan 2015, Orelle 2018]
- ATP + H2O + hydroxyurea[side 1] -> ADP + phosphate + hydroxyurea[side 2] (substrate for P-glycoprotein); Homo sapiens [Chen 2016]
- ATP + H2O + hydroxyzine/in -> ADP + phosphate + hydroxyzine/out; Mus musculus, Homo sapiens [Feng 2008]
- ATP + H2O + imatinib[side 1] -> ADP + phosphate + imatinib[side 2] (substrate for BCRP); Homo sapiens [Chen 2016]
- ATP + H2O + indinavir[side 1] -> ADP + phosphate + indinavir[side 2] (substrate for MPR2); Homo sapiens [Chen 2016]
- ATP + H2O + indinavir[side 1] -> ADP + phosphate + indinavir[side 2] (substrate for P-glycoprotein); Homo sapiens [Chen 2016, Arana 2017]
- ATP + H2O + indomethacin/in -> ADP + phosphate + indomethacin/out (moderate substrate for MRP1, weak substrate for MRP3); Homo sapiens [Bodo 2003]
- ATP + H2O + iodoarylazidoprazosin[side 1] -> ADP + phosphate + iodoarylazidoprazosin[side 2]; Homo sapiens [Murakami 2017, Wu 2017]
- ATP + H2O + irinotecan[side 1] -> ADP + phosphate + irinotecan[side 2] (substrate for P-glycoprotein, BCRP, and MPR2); Homo sapiens [Chen 2016]
- ATP + H2O + itraconazole/in -> ADP + phosphate + itraconazole/out; Candida albicans, Candida albicans AK100 [Puri 2009, BRENDA reference 733389]
- ATP + H2O + itraconazole[side 1] -> ADP + phosphate + itraconazole[side 2] (substrate for P-glycoprotein); Homo sapiens [Chen 2016]
- ATP + H2O + kanamycin[side 1] -> ADP + phosphate + kanamycin[side 2]; Enterococcus faecalis [Huerlimann 2016]
- ATP + H2O + ketoconazole/in -> ADP + phosphate + ketoconazole/out; Candida albicans, Candida albicans AK100 [Puri 2009, BRENDA reference 733389]
- ATP + H2O + ketoconazole/in -> ADP + phosphate + ketoconazole/out (substrate from a ethyl acetate extract of Trichilia emetica leaves and seeds); Candida albicans, [Candida] glabrata, Candida albicans CCM8320, [Candida] glabrata CCM8270 [Kolaczkowski 2010]
- ATP + H2O + ketoconazole[side 1] -> ADP + phosphate + ketoconazole[side 2]; Saccharomyces cerevisiae, Saccharomyces cerevisiae BY4741 [Dou 2016]
- ATP + H2O + ketoconazole[side 1] -> ADP + phosphate + ketoconazole[side 2] (substrate for P-glycoprotein); Homo sapiens [Chen 2016]
- ATP + H2O + lamivudine[side 1] -> ADP + phosphate + lamivudine[side 2] (substrate for BCRP); Homo sapiens [Chen 2016]
- ATP + H2O + leucovorin[side 1] -> ADP + phosphate + leucovorin[side 2] (substrate for MRP1); Homo sapiens [Arana 2017]
- ATP + H2O + leukotriene C4/in -> ADP + phosphate + leukotriene C4/out; Homo sapiens, Macaca fascicularis [Kern 2004, Lee 2004, Yasunaga 2008, Conseil 2009]
- ATP + H2O + leukotriene C4/in -> ADP + phosphate + leukotriene C4/out (high activity with); Drosophila melanogaster [Szeri 2009]
- ATP + H2O + leukotriene C4/in -> ADP + phosphate + leukotriene C4/out (natural substrate of MRP1, ATP-stimulated LTC4 uptake of Sf9 inside-out membrane vesicles, roles of the highly conserved ABC-signature regions in the two non-equivalent ABC units of MRP1, major functional role of the conserved glycine residues in both ABC units of MRP1 and formation of composite catalytically active sites involving both signature regions within the ABC domains); Homo sapiens [Szentpetery 2004]
- ATP + H2O + leukotriene C4[side 1] -> ADP + phosphate + leukotriene C4[side 2] (substrate for MRP1); Homo sapiens [Arana 2017]
- ATP + H2O + leukotriene D4[side 1] -> ADP + phosphate + leukotriene D4[side 2] (substrate for MRP1); Homo sapiens [Arana 2017]
- ATP + H2O + leupeptin[side 1] -> ADP + phosphate + leupeptin[side 2] (substrate for P-glycoprotein); Homo sapiens [Chen 2016]
- ATP + H2O + levofloxacin[side 1] -> ADP + phosphate + levofloxacin[side 2] (substrate for P-glycoprotein); Homo sapiens [Chen 2016]
- ATP + H2O + lidocaine[side 1] -> ADP + phosphate + lidocaine[side 2] (substrate for P-glycoprotein); Homo sapiens [Chen 2016]
- ATP + H2O + Lipid A/in -> ADP + phosphate + Lipid A/out (native LmrA); Lactococcus lactis [Reuter 2003]
- ATP + H2O + lithocholic acid[side 1] -> ADP + phosphate + lithocholic acid[side 2]; Clonorchis sinensis [Dai 2017a]
- ATP + H2O + loperamide/in -> ADP + phosphate + loperamide/out; Mus musculus, Homo sapiens [Feng 2008]
- ATP + H2O + lopinavir[side 1] -> ADP + phosphate + lopinavir[side 2] (substrate for MPR2 and BCRP); Homo sapiens [Chen 2016]
- ATP + H2O + lopinavir[side 1] -> ADP + phosphate + lopinavir[side 2] (substrate for P-glycoprotein); Homo sapiens [Chen 2016]
- ATP + H2O + loratadine/in -> ADP + phosphate + loratadine/out; Homo sapiens [Wang 2001]
- ATP + H2O + lovastatin[side 1] -> ADP + phosphate + lovastatin[side 2] (substrate for P-glycoprotein); Homo sapiens [Chen 2016]
- ATP + H2O + lyso-tracker green[side 1] -> ADP + phosphate + lyso-tracker green[side 2]; Homo sapiens [Horsey 2016]
- ATP + H2O + malachite green/in -> ADP + phosphate + malachite green/out; Poeciliopsis lucida [Zaja 2011]
- ATP + H2O + melphalan[side 1] -> ADP + phosphate + melphalan[side 2] (substrate for MRP1); Homo sapiens [Arana 2017]
- ATP + H2O + methotrexate/in -> ADP + phosphate + methotrexate/out; Homo sapiens, Macaca fascicularis [Grant 2008, Lagas 2009, Yasunaga 2008, Conseil 2009, Wittgen 2012]
- ATP + H2O + methotrexate[side 1] -> ADP + phosphate + methotrexate[side 2]; Homo sapiens, Rattus norvegicus [Horsey 2016, Tocchetti 2016]
- ATP + H2O + methotrexate[side 1] -> ADP + phosphate + methotrexate[side 2] (substrate for ABCC4); Homo sapiens [Beretta 2017]
- ATP + H2O + methotrexate[side 1] -> ADP + phosphate + methotrexate[side 2] (substrate for ABCG2); Homo sapiens [Beretta 2017]
- ATP + H2O + methotrexate[side 1] -> ADP + phosphate + methotrexate[side 2] (substrate for BCRP); Homo sapiens [Arana 2017]
- ATP + H2O + methotrexate[side 1] -> ADP + phosphate + methotrexate[side 2] (substrate for P-glycoprotein, BCRP, and MPR2); Homo sapiens [Chen 2016]
- ATP + H2O + methyl parathion[side 1] -> ADP + phosphate + methyl parathion[side 2] (substrate for P-glycoprotein); Homo sapiens [Chen 2016]
- ATP + H2O + miconazole/in -> ADP + phosphate + miconazole/out; Candida albicans [Puri 2009]
- ATP + H2O + miconazole/in -> ADP + phosphate + miconazole/out (recombinant Cdr1p); Candida albicans [Jha 2004]
- ATP + H2O + miconazolenitrate[side 1] -> ADP + phosphate + miconazolenitrate[side 2]; Saccharomyces cerevisiae, Saccharomyces cerevisiae BY4741 [Dou 2016]
- ATP + H2O + midazolam/in -> ADP + phosphate + midazolam/out; Mus musculus, Homo sapiens [Feng 2008]
- ATP + H2O + minocycline[side 1] -> ADP + phosphate + minocycline[side 2]; Enterococcus faecalis [Huerlimann 2016]
- ATP + H2O + misoprostol/in -> ADP + phosphate + misoprostol/out; Homo sapiens [Chang 2006]
- ATP + H2O + mitomycin C[side 1] -> ADP + phosphate + mitomycin C[side 2] (substrate for P-glycoprotein); Homo sapiens [Chen 2016, Arana 2017]
- ATP + H2O + mitoxantrone/in -> ADP + phosphate + mitoxantrone/out; Bacillus subtilis [Steinfels 2004]
- ATP + H2O + mitoxantrone[side 1] -> ADP + phosphate + mitoxantrone[side 2]; Homo sapiens [Revalde 2015, Horsey 2016, Murakami 2017]
- ATP + H2O + mitoxantrone[side 1] -> ADP + phosphate + mitoxantrone[side 2] (substrate for BCRP); Homo sapiens [Arana 2017]
- ATP + H2O + mitoxantrone[side 1] -> ADP + phosphate + mitoxantrone[side 2] (substrate for P-glycoprotein, BCRP, and MPR2); Homo sapiens [Chen 2016]
- ATP + H2O + monensin/in -> ADP + phosphate + monensin/out (affinity of verapamil to MDR1 is not affected by pH value. Protein concentration is inversely related to the maximum activation of ATPase activity achieved); Homo sapiens [Heikkinen 2008]
- ATP + H2O + monoglucuronosyl bilirubin/in -> ADP + phosphate + monoglucuronosyl bilirubin/out; Homo sapiens [Lee 2004]
- ATP + H2O + morphine[side 1] -> ADP + phosphate + morphine[side 2] (substrate for P-glycoprotein); Homo sapiens [Chen 2016]
- ATP + H2O + N-(1-phenylcyclohexyl)-3-ethoxypropanamine/in -> ADP + phosphate + N-(1-phenylcyclohexyl)-3-ethoxypropanamine/out; Homo sapiens [Meyer 2013]
- ATP + H2O + N-(2'-deoxy-beta-D-ribofuranosyl)-5-cyclohexyl-1H-indole/in -> ? (nontransported substrate of P-glycoprotein); Homo sapiens [Eng 2010]
- ATP + H2O + N-benzyl-2-nitro-1H-imidazole-1-acetamide/in -> ADP + phosphate + N-benzyl-2-nitro-1H-imidazole-1-acetamide/out; Trypanosoma cruzi, Trypanosoma cruzi Y [Campos 2013]
- ATP + H2O + N-ethylmaleimide S-glutathione/in -> ADP + phosphate + N-ethylmaleimide S-glutathione/out; Homo sapiens [Kern 2004]
- ATP + H2O + N-ethylmaleimide S-glutathione/in -> ADP + phosphate + N-ethylmaleimide S-glutathione/out (NEM-GS is a good substrate for MRP1, but not for MRP3); Homo sapiens [Bodo 2003]
- ATP + H2O + N-ethylmaleimide S-glutathione/in -> ADP + phosphate + N-ethylmaleimide S-glutathione/out (roles of the highly conserved ABC-signature regions in the two non-equivalent ABC units of MRP1, major functional role of the conserved glycine residues in both ABC units of MRP1 and formation of composite catalytically active sites involving both signature regions within the ABC domains); Homo sapiens [Szentpetery 2004]
- ATP + H2O + N-isopropyl-1,2-diphenylethylamine/in -> ADP + phosphate + N-isopropyl-1,2-diphenylethylamine/out; Homo sapiens [Meyer 2013]
- ATP + H2O + nelfinavir[side 1] -> ADP + phosphate + nelfinavir[side 2] (substrate for MPR2 and BCRP); Homo sapiens [Chen 2016]
- ATP + H2O + nelfinavir[side 1] -> ADP + phosphate + nelfinavir[side 2] (substrate for P-glycoprotein); Homo sapiens [Chen 2016]
- ATP + H2O + nicardipine/in -> ADP + phosphate + nicardipine/out; Homo sapiens [Kimura 2007, Crowley 2009, Sato 2009, Zolnerciks 2014]
- ATP + H2O + nicardipine[side 1] -> ADP + phosphate + nicardipine[side 2] (substrate for BCRP); Homo sapiens [Chen 2016]
- ATP + H2O + nifedipine/in -> ADP + phosphate + nifedipine/out; Homo sapiens [Wang 2001]
- ATP + H2O + nifedipine[side 1] -> ADP + phosphate + nifedipine[side 2] (substrate for P-glycoprotein); Homo sapiens [Chen 2016]
- ATP + H2O + nisoldipine[side 1] -> ADP + phosphate + nisoldipine[side 2] (substrate for P-glycoprotein); Homo sapiens [Chen 2016]
- ATP + H2O + nitrendipine[side 1] -> ADP + phosphate + nitrendipine[side 2] (substrate for P-glycoprotein); Homo sapiens [Chen 2016]
- ATP + H2O + norfloxacin[side 1] -> ADP + phosphate + norfloxacin[side 2]; Enterococcus faecalis, Streptococcus pneumoniae [Huerlimann 2016, Orelle 2018]
- ATP + H2O + norfloxacin[side 1] -> ADP + phosphate + norfloxacin[side 2] (substrate for BCRP); Homo sapiens [Chen 2016]
- ATP + H2O + nortryptiline/in -> ADP + phosphate + nortryptiline/out; Mus musculus, Homo sapiens [Feng 2008]
- ATP + H2O + ochratoxin A[side 1] -> ADP + phosphate + ochratoxin A[side 2]; Homo sapiens, Rattus norvegicus [Tocchetti 2016]
- ATP + H2O + ofloxacin[side 1] -> ADP + phosphate + ofloxacin[side 2]; Enterococcus faecalis [Huerlimann 2016]
- ATP + H2O + ofloxacin[side 1] -> ADP + phosphate + ofloxacin[side 2] (substrate for BCRP); Homo sapiens [Chen 2016]
- ATP + H2O + oligomycin/in -> ADP + phosphate + oligomycin/out; Candida albicans [Puri 2009]
- ATP + H2O + olmesartan[side 1] -> ADP + phosphate + olmesartan[side 2] (substrate for MPR2); Homo sapiens [Chen 2016]
- ATP + H2O + ortataxel[side 1] -> ADP + phosphate + ortataxel[side 2] (substrate for BCRP); Homo sapiens [Chen 2016]
- ATP + H2O + p-methoxy-ethylamphetamine/in -> ADP + phosphate + p-methoxy-ethylamphetamine/out; Homo sapiens, Oryctolagus cuniculus [Hopper-Borge 2009, Karla 2009]
- ATP + H2O + paclitaxel/in -> ADP + phosphate + paclitaxel/out; Homo sapiens, Caenorhabditis elegans [Fong 2008, Hopper-Borge 2009, Lagas 2009, Yang 2008, Hemauer 2009, Sato 2009, Eng 2010, Jin 2012]
- ATP + H2O + para-methoxy-ethylamphetamine/in -> ADP + phosphate + para-methoxy-ethylamphetamine/out; Homo sapiens [Karla 2009]
- ATP + H2O + paraquat[side 1] -> ADP + phosphate + paraquat[side 2] (substrate for P-glycoprotein); Homo sapiens [Chen 2016]
- ATP + H2O + paroxetine/in -> ADP + phosphate + paroxetine/out; Mus musculus, Homo sapiens [Feng 2008]
- ATP + H2O + pentazocine[side 1] -> ADP + phosphate + pentazocine[side 2] (substrate for P-glycoprotein); Homo sapiens [Chen 2016]
- ATP + H2O + pepstatin A[side 1] -> ADP + phosphate + pepstatin A[side 2] (substrate for P-glycoprotein); Homo sapiens [Chen 2016]
- ATP + H2O + phenothiazine[side 1] -> ADP + phosphate + phenothiazine[side 2] (substrate for P-glycoprotein); Homo sapiens [Chen 2016]
- ATP + H2O + pheophorbide A[side 1] -> ADP + phosphate + pheophorbide A[side 2]; Homo sapiens [Murakami 2017]
- ATP + H2O + phloridzin[side 1] -> ADP + phosphate + phloridzin[side 2] (substrate for MPR2); Homo sapiens [Chen 2016]
- ATP + H2O + pravastatin[side 1] -> ADP + phosphate + pravastatin[side 2] (substrate for BCRP); Homo sapiens [Chen 2016]
- ATP + H2O + prazosin/in -> ADP + phosphate + prazosin/out; Mus musculus, Homo sapiens [Feng 2008]
- ATP + H2O + prazosin[side 1] -> ADP + phosphate + prazosin[side 2]; Homo sapiens [Horsey 2016]
- ATP + H2O + prednisone/in -> ADP + phosphate + prednisone/out; Mus musculus, Homo sapiens [Feng 2008]
- ATP + H2O + probenecid/in -> ADP + phosphate + probenecid/out; Homo sapiens, Macaca fascicularis [Yasunaga 2008]

References:
[Keppler 1997] Keppler, D.; König, J.; Buchler, M. The canalicular multidrug resistance protein, cMRP/MRP2, a novel conjugate export pump expressed in the apical membrane of hepatocytes (1997), Adv. Enzyme Regul., 37, 321-333.
[Szentpetery 2004] Szentpetery, Z.; Sarkadi, B.; Bakos, E.; Varadi, A. Functional studies on the MRP1 multidrug transporter: characterization of ABC-signature mutant variants (2004), Anticancer Res., 24, 449-456.
[Kern 2004] Kern, A.; Szentpetery, Z.; Liliom, K.; Bakos, E.; Sarkadi, B.; Varadi, A. Nucleotides and transported substrates modulate different steps of the ATPase catalytic cycle of MRP1 multidrug transporter (2004), Biochem. J., 380, 549-560.
[Steinfels 2004] Steinfels, E.; Orelle, C.; Fantino, J.R.; Dalmas, O.; Rigaud, J.L.; Denizot, F.; Di Pietro, A.; Jault, J.M. Characterization of YvcC (BmrA), a multidrug ABC transporter constitutively expressed in Bacillus subtilis (2004), Biochemistry, 43, 7491-7502.
[Wang 2001] Wang, E.J.; Casciano, C.N.; Clement, R.P.; Johnson, W.W. Evaluation of the interaction of loratadine and desloratadine with P-glycoprotein (2001), Drug Metab. Dispos., 29, 1080-1083.
[Jha 2004] Jha, S.; Dabas, N.; Karnani, N.; Saini, P.; Prasad, R. ABC multidrug transporter Cdr1p of Candida albicans has divergent nucleotide-binding domains which display functional asymmetry (2004), FEMS Yeast Res., 5, 63-72.
[Reuter 2003] Reuter, G.; Janvilisri, T.; Venter, H.; Shahi, S.; Balakrishnan, L.; van Veen, H.W. The ATP binding cassette multidrug transporter LmrA and lipid transporter MsbA have overlapping substrate specificities (2003), J. Biol. Chem., 278, 35193-35198.
[Lubelski 2004] Lubelski, J.; Mazurkiewicz, P.; van Merkerk, R.; Konings, W.N.; Driessen, A.J.M. ydaG and ydbA of Lactococcus lactis encode a heterodimeric ATP-binding cassette-type multidrug transporter (2004), J. Biol. Chem., 279, 34449-34455.
[Bodo 2003] Bodo, A.; Bakos, E.; Szeri, F.; Varadi, A.; Sarkadi, B. The role of multidrug transporters in drug availability, metabolism and toxicity (2003), Toxicol. Lett., 140-141, 133-143.
[Lee 2004] Lee, Y.M.; Cui, Y.; Koenig, J.; Risch, A.; Jaeger, B.; Drings, P.; Bartsch, H.; Keppler, D.; Nies, A.T. Identification and functional characterization of the natural variant MRP3-Arg1297His of human multidrug resistance protein 3 (MRP3/ABCC3) (2004), Pharmacogenetics, 14, 213-223.
[Kimura 2007] Kimura, Y.; Kioka, N.; Kato, H.; Matsuo, M.; Ueda, K. Modulation of drug-stimulated ATPase activity of human MDR1/P-glycoprotein by cholesterol (2007), Biochem. J., 401, 597-605.
[Chang 2006] Chang, C.; Bahadduri, P.M.; Polli, J.E.; Swaan, P.W.; Ekins, S. Rapid identification of P-glycoprotein substrates and inhibitors (2006), Drug Metab. Dispos., 34, 1976-1984.
[Feng 2008] Feng, B.; Mills, J.B.; Davidson, R.E.; Mireles, R.J.; Janiszewski, J.S.; Troutman, M.D.; de Morais, S.M. In vitro P-glycoprotein assays to predict the in vivo interactions of P-glycoprotein with drugs in the central nervous system (2008), Drug Metab. Dispos., 36, 268-275.
[Heikkinen 2008] Heikkinen, A.T.; Moenkkoenen, J. Protein concentration and pH affect the apparent P-glycoprotein-ATPase activation kinetics (2008), Int. J. Pharm., 346, 169-172.
[Eckford 2008] Eckford, P.D.; Sharom, F.J. Interaction of the P-glycoprotein multidrug efflux pump with cholesterol: effects on ATPase activity, drug binding and transport (2008), Biochemistry, 47, 13686-13698.
[Crowley 2009] Crowley, E.; OMara, M.L.; Reynolds, C.; Tieleman, D.P.; Storm, J.; Kerr, I.D.; Callaghan, R. Transmembrane helix 12 modulates progression of the ATP catalytic cycle in ABCB1 (2009), Biochemistry, 48, 6249-6254.
[Puri 2009] Puri, N.; Gaur, M.; Sharma, M.; Shukla, S.; Ambudkar, S.V.; Prasad, R. The amino acid residues of transmembrane helix 5 of multidrug resistance protein CaCdr1p of Candida albicans are involved in substrate specificity and drug transport (2009), Biochim. Biophys. Acta, 1788, 1752-1761.
[Szeri 2009] Szeri, F.; Ilias, A.; Pomozi, V.; Robinow, S.; Bakos, E.; Varadi, A. The high turnover Drosophila multidrug resistance-associated protein shares the biochemical features of its human orthologues (2009), Biochim. Biophys. Acta, 1788, 402-409.
[Fong 2008] Fong, W.F.; Shen, X.L.; Globisch, C.; Wiese, M.; Chen, G.Y.; Zhu, G.Y.; Yu, Z.L.; Tse, A.K.; Hu, Y.J. Methoxylation of 3,4-aromatic side chains improves P-glycoprotein inhibitory and multidrug resistance reversal activities of 7,8-pyranocoumarin against cancer cells (2008), Bioorg. Med. Chem., 16, 3694-3703.
[Hopper-Borge 2009] Hopper-Borge, E.; Xu, X.; Shen, T.; Shi, Z.; Chen, Z.S.; Kruh, G.D. Human multidrug resistance protein 7 (ABCC10) is a resistance factor for nucleoside analogues and epothilone B (2009), Cancer Res., 69, 178-184.
[Grant 2008] Grant, C.E.; Gao, M.; DeGorter, M.K.; Cole, S.P.; Deeley, R.G. Structural determinants of substrate specificity differences between human multidrug resistance protein (MRP) 1 (ABCC1) and MRP3 (ABCC3) (2008), Drug Metab. Dispos., 36, 2571-2581.
[Lagas 2009] Lagas, J.S.; van der Kruijssen, C.M.; van de Wetering, K.; Beijnen, J.H.; Schinkel, A.H. Transport of diclofenac by breast cancer resistance protein (ABCG2) and stimulation of multidrug resistance protein 2 (ABCC2)-mediated drug transport by diclofenac and benzbromarone (2009), Drug Metab. Dispos., 37, 129-136.
[Yasunaga 2008] Yasunaga, M.; Takemura, M.; Fujita, K.; Yabuuchi, H.; Wada, M.; Eur. J. Pharm. Sci. 35, 326-334 (2008) Molecular cloning and functional characterization of cynomolgus monkey multidrug resistance-associated protein 2 (MRP2)
[Karla 2009] Karla, P.K.; Quinn, T.L.; Herndon, B.L.; Thomas, P.; Pal, D.; Mitra, A. Expression of multidrug resistance associated protein 5 (MRP5) on cornea and its role in drug efflux (2009), J. Ocul. Pharmacol. Ther., 25, 121-132.
[Yang 2008] Yang, Z.; Wu, D.; Bui, T.; Ho, R.J. A novel human multidrug resistance gene MDR1 variant G571A (G191R) modulates cancer drug resistance and efflux transport (2008), J. Pharmacol. Exp. Ther., 327, 474-481.
[Conseil 2009] Conseil, G.; Rothnie, A.J.; Deeley, R.G.; Cole, S.P. Multiple roles of charged amino acids in cytoplasmic loop 7 for expression and function of the multidrug and organic anion transporter MRP1 (ABCC1) (2009), Mol. Pharmacol., 75, 397-406.
[Kolaczkowski 2010] Kolaczkowski, M.; Kolaczkowska, A.; Sroda, K.; Ramalhete, C.; Michalak, K.; Mulhovo, S.; Ferreira, M.J. Substrates and modulators of the multidrug transporter Cdr1p of Candida albicans in antifungal extracts of medicinal plants (2010), Mycoses, 53, 305-310.
[Hemauer 2009] Hemauer, S.J.; Patrikeeva, S.L.; Nanovskaya, T.N.; Hankins, G.D.; Ahmed, M.S. Opiates inhibit paclitaxel uptake by P-glycoprotein in preparations of human placental inside-out vesicles (2009), Biochem. Pharmacol., 78, 1272-1278.
[Sato 2009] Sato, T.; Kodan, A.; Kimura, Y.; Ueda, K.; Nakatsu, T.; Kato, H. Functional role of the linker region in purified human P-glycoprotein (2009), FEBS J., 276, 3504-3516.
[Arnaud 2010] Arnaud, O.; Koubeissi, A.; Ettouati, L.; Terreux, R.; Alame?, G.; Grenot, C.; Dumontet, C.; Di Pietro, A.; Paris, J.; Falson, P. Potent and Fully Noncompetitive Peptidomimetic Inhibitor of Multidrug Resistance P-Glycoprotein (2010), J. Med. Chem., 53, 6720-6729.
[Tachibana 2009] Tachibana, T.; Kato, M.; Watanabe, T.; Mitsui, T.; Sugiyama, Y. Method for predicting the risk of drug-drug interactions involving inhibition of intestinal CYP3A4 and P-glycoprotein (2009), Xenobiotica, 39, 430-443.
[Zaja 2011] Zaja, R.; Loncar, J.; Popovic, M.; Smital, T. First characterization of fish P-glycoprotein (abcb1) substrate specificity using determinations of its ATPase activity and calcein-AM assay with PLHC-1/dox cell line (2011), Aquat. Toxicol., 103, 53-62.
[Wittgen 2012] Wittgen, H.G.; van den Heuvel, J.J.; Krieger, E.; Schaftenaar, G.; Russel, F.G.; Koenderink, J.B. Phenylalanine 368 of multidrug resistance-associated protein 4 (MRP4/ABCC4) plays a crucial role in substrate-specific transport activity (2012), Biochem. Pharmacol., 84, 366-373.
[Eng 2010] Eng, K.T.; Berdis, A.J. A novel non-natural nucleoside that influences P-glycoprotein activity and mediates drug resistance (2010), Biochemistry, 49, 1640-1648.
[Boncoeur 2012] Boncoeur, E.; Durmort, C.; Bernay, B.; Ebel, C.; Di Guilmi, A.M.; Croize, J.; Vernet, T.; Jault, J.M. PatA and PatB form a functional heterodimeric ABC multidrug efflux transporter responsible for the resistance of Streptococcus pneumoniae to fluoroquinolones (2012), Biochemistry, 51, 7755-7765.
[BRENDA reference 733389] BRENDA reference 733389 
[Zolnerciks 2014] Zolnerciks, J.K.; Akkaya, B.G.; Snippe, M.; Chiba, P.; Seelig, A.; Linton, K.J. The Q loops of the human multidrug resistance transporter ABCB1 are necessary to couple drug binding to the ATP catalytic cycle (2014), FASEB J., 28, 4335-4346.
[Li 2014] Li, W.; Sharma, M.; Kaur, P. The DrrAB efflux system of Streptomyces peucetius is a multidrug transporter of broad substrate specificity (2014), J. Biol. Chem., 289, 12633-12646.
[Ebert 2012] Ebert, S.P.; Wetzel, B.; Myette, R.L.; Conseil, G.; Cole, S.P.; Sawada, G.A.; Loo, T.W.; Bartlett, M.C.; Clarke, D.M.; Detty, M.R. Chalcogenopyrylium compounds as modulators of the ATP-binding cassette transporters P-glycoprotein (P-gp/ABCB1) and multidrug resistance protein 1 (MRP1/ABCC1) (2012), J. Med. Chem., 55, 4683-4699.
[Teixeira 2012] Teixeira, M.C.; Godinho, C.P.; Cabrito, T.R.; Mira, N.P.; Sa-Correia, I. Increased expression of the yeast multidrug resistance ABC transporter Pdr18 leads to increased ethanol tolerance and ethanol production in high gravity alcoholic fermentation (2012), Microb. Cell Fact., 11, 98.
[Jin 2012] Jin, M.S.; Oldham, M.L.; Zhang, Q.; Chen, J. Crystal structure of the multidrug transporter P-glycoprotein from Caenorhabditis elegans (2012), Nature, 490, 566-569.
[Campos 2013] Campos, M.C.; Castro-Pinto, D.B.; Ribeiro, G.A.; Berredo-Pinho, M.M.; Gomes, L.H.; da Silva Bellieny, M.S.; Goulart, C.M.; Echevarria, A.; Leon, L.L. P-glycoprotein efflux pump plays an important role in Trypanosoma cruzi drug resistance (2013), Parasitol. Res., 112, 2341-2351.
[Meyer 2013] Meyer, M.R.; Orschiedt, T.; Maurer, H.H. Michaelis-Menten kinetic analysis of drugs of abuse to estimate their affinity to human P-glycoprotein (2013), Toxicol. Lett., 217, 137-142.
[Huerlimann 2016] Huerlimann, L.M.; Corradi, V.; Hohl, M.; Bloemberg, G.V.; Tieleman, D.P.; Seeger, M.A. The heterodimeric ABC transporter EfrCD mediates multidrug efflux in Enterococcus faecalis (2016), Antimicrob. Agents Chemother., 60, 5400-5411 .
[Rahman 2018] Rahman, S.J.; Kaur, P. Conformational changes in a multidrug resistance ABC transporter DrrAB Fluorescence-based approaches to study substrate binding (2018), Arch. Biochem. Biophys., 658, 31-45 .
[Revalde 2015] Revalde, J.; Li, Y.; Hawkins, B.; Rosengren, R.; Paxton, J. Heterocyclic cyclohexanone monocarbonyl analogs of curcumin can inhibit the activity of ATP-binding cassette transporters in cancer multidrug resistance (2015), Biochem. Pharmacol., 93, 305-317 .
[Horsey 2016] Horsey, A.J.; Cox, M.H.; Sarwat, S.; Kerr, I.D. The multidrug transporter ABCG2 still more questions than answers (2016), Biochem. Soc. Trans., 44, 824-830 .
[Chen 2016] Chen, Z.; Shi, T.; Zhang, L.; Zhu, P.; Deng, M.; Huang, C.; Hu, T.; Jiang, L.; Li, J. Mammalian drug efflux transporters of the ATP binding cassette (ABC) family in multidrug resistance A review of the past decade (2016), Cancer Lett., 370, 153-164 .
[Arana 2017] Arana, M.R.; Altenberg, G. ATP-binding cassette exporters structure and mechanism with a focus on P-glycoprotein and MRP1 (2017), Curr. Med. Chem., 25, 1-17 .
[Murakami 2017] Murakami, M.; Ohnuma, S.; Fukuda, M.; Chufan, E.E.; Kudoh, K.; Kanehara, K.; Sugisawa, N.; Ishida, M.; Naitoh, T.; Shibata, H.; Iwabuchi, Y.; Ambudkar, S.V.; Unno, M. Synthetic analogs of curcumin modulate the function of multidrug resistance-linked ATP-binding cassette transporter ABCG2 (2017), Drug Metab. Dispos., 45, 1166-1177 .
[Beretta 2017] Beretta, G.L.; Cassinelli, G.; Pennati, M.; Zuco, V.; Gatti, L. Overcoming ABC transporter-mediated multidrug resistance The dual role of tyrosine kinase inhibitors as multitargeting agents (2017), Eur. J. Med. Chem., 142, 271-289 .
[Dou 2016] Dou, W.; Zhu, J.; Wang, T.; Wang, W.; Li, H.; Chen, X.; Guan, W. Mutations of charged amino acids at the cytoplasmic end of transmembrane helix 2 affect transport activity of the budding yeast multidrug resistance protein Pdr5p (2016), FEMS Yeast Res., 16, pii: fow031 .
[Pan 2016] Pan, X.; Mei, H.; Qu, S.; Huang, S.; Sun, J.; Yang, L.; Chen, H. Prediction and characterization of P-glycoprotein substrates potentially bound to different sites by emerging chemical pattern and hierarchical cluster analysis (2016), Int. J. Pharm., 502, 61-69 .
[Bera 2018] Bera, K.; Rani, P.; Kishor, G.; Agarwal, S.; Kumar, A.; Singh, D.V. Structural elucidation of transmembrane domain zero (TMD0) of EcdL A multidrug resistance-associated protein (MRP) family of ATP-binding cassette transporter protein revealed by atomistic simulation (2018), J. Biomol. Struct. Dyn., 36, 2938-2950 .
[Wu 2017] Wu, C.P.; Hsiao, S.H.; Murakami, M.; Lu, Y.J.; Li, Y.Q.; Huang, Y.H.; Hung, T.H.; Ambudkar, S.V.; Wu, Y.S. alpha-Mangostin reverses multidrug resistance by attenuating the function of the multidrug resistance-linked ABCG2 transporter (2017), Mol. Pharm., 14, 2805-2814 .
[Enright 2018] Enright, E.F.; Govindarajan, K.; Darrer, R.; MacSharry, J.; Joyce, S.A.; Gahan, C.G.M. Gut microbiota-mediated bile acid transformations alter the cellular response to multidrug resistant transporter substrates in vitro focus on P-glycoprotein (2018), Mol. Pharm., 15, 5711-5727 .
[Jackson 2018] Jackson, S.M.; Manolaridis, I.; Kowal, J.; Zechner, M.; Taylor, N.M.I.; Bause, M.; Bauer, S.; Bartholomaeus, R.; Bernhardt, G.; Koenig, B.; Buschauer, A.; Stahlberg, H.; Altmann, K.H.; Locher, K.P. Structural basis of small-molecule inhibition of human multidrug transporter ABCG2 (2018), Nat. Struct. Mol. Biol., 25, 333-340 .
[Taylor 2017] Taylor, N.M.I.; Manolaridis, I.; Jackson, S.M.; Kowal, J.; Stahlberg, H.; Locher, K.P. Structure of the human multidrug transporter ABCG2 (2017), Nature, 546, 504-509 .
[Guan 2015] Guan, G.F.; Zhang, D.J.; Zheng, Y.; Wen, L.J.; Yu, D.J.; Lu, Y.Q.; Zhao, Y. Significance of ATP-binding cassette transporter proteins in multidrug resistance of head and neck squamous cell carcinoma (2015), Oncol. Lett., 10, 631-636 .
[Dai 2017a] Dai, F.; Yoo, W.G.; Lee, J.Y.; Lu, Y.; Pak, J.H.; Sohn, W.M.; Hong, S.J. Multidrug resistance-associated protein 4 is a bile transporter of Clonorchis sinensis simulated by in silico docking (2017), Parasit. Vectors, 10, 578 .
[Orelle 2018] Orelle, C.; Durmort, C.; Mathieu, K.; Duchene, B.; Aros, S.; Fenaille, F.; Andre, F.; Junot, C.; Vernet, T.; Jault, J.M. A multidrug ABC transporter with a taste for GTP (2018), Sci. Rep., 8, 2309 .
[Tocchetti 2016] Tocchetti, G.N.; Rigalli, J.P.; Arana, M.R.; Villanueva, S.S.M.; Mottino, A.D. Modulation of expression and activity of intestinal multidrug resistance-associated protein 2 by xenobiotics (2016), Toxicol. Appl. Pharmacol., 303, 45-57 .